Reaction: L-lysinium residue (CHEBI:29969) + biotinate (CHEBI:57586) + ATP(4-) (CHEBI:30616) => adenosine 5'-monophosphate(2-) (CHEBI:456215) + diphosphate(3-) (CHEBI:33019) + hydron (CHEBI:15378) + biotinyl-L-lysine residue (CHEBI:83144)

Catalytic residues:
- Arg118 (Arg118 in PDB 1bib chain A, CATH 3.30.930.10): electrostatic stabiliser
- Arg317 (Arg317 in PDB 1bib chain A): 
- Lys183 (Lys183 in PDB 1bib chain A, CATH 3.30.930.10): electrostatic stabiliser

Mechanism proposal 1 (rating 3 of 3): In the first half reaction, Lys183 catalyzes the attack of an oxygen atom of the biotin carboxylate group on P-alpha of ATP to form bio-5'-AMP plus pyrophosphate. The charged transition state is stabilised by a number of arginine residues. Bio-5'-AMP remains bound in the active site and is quite stable. In the presence of the correct apoprotein, apoBCCP, the nucleophilic amino group of the Lys122 to be modified attacks the mixed anhydride carbon atom, thus forming an amide bond between biotin and the lysine side chain with AMP as the other product. Again Lys183 of BirA acts to stabilise the charged transition state. Once the amide bond is formed, the biotin moiety remains attached throughout the lifetime of the protein.
Step 1. The biotinate and the ATP condense via a nucleophillic substitution this forms the Bionyl-5̕-AMP intermediate and releases pyrophospahte. Lys 183 is essential for this process as it coordinates both the biotinate and the ATP via hydrogen bonding. It also stabilizes the intermediate formed. Arg 118 is also important for coordination, by electrostatic stabilization. There are other arginine residues in the catalytic site which also have some role coordination, such as R317 though 118 is the most relevant.
Step 2. There is nucleophillic attack from the lysinium residue to the carbon of the mixed anhydride bond of the Bionyl-5̕-AMP intermediate forming a new intermediate with the lysine covalently bonded to this carbon. Lys 183 and Arg 118 and other argines continue to coordinate and stabilize the intermediates via hydrogen bonds and other electrostatic interactions, keeping Bionyl-5̕-AMP in the active site while the while the nucleophillic attack occurs.
Step 3. In the final step of the reaction AMP is cleaved from the biotin, leaving the biotin only attached to the lysine by an amide bond where it remains permanently. This overall is a nucleophillic substitution reaction. The intermediate is again stabilized by the hydrogen bonding and electrostatic interactions of the Lys183 and Arg118 and other arginine residues.
Chemical components: bimolecular nucleophilic addition, overall product formed, bimolecular nucleophilic substitution, overall reactant used, intermediate formation, intramolecular elimination
References: (PMID:1409631); (PMID:16169557); (PMID:11353844); (PMID:18509457); (PMID:16438984); (PMID:10470036); (PMID:24723382)

The enzyme is biotin---[acetyl-CoA-carboxylase] ligase (EC 6.3.4.15), M-CSA entry 538. Reference protein: birA (P06709) of Escherichia coli (strain K12).
The biotin operon repressor, biotin--[acetyl-CoA-carboxylase] ligase or BirA, is a 33.5-kDa protein. BirA is bifunctional, serving both as the biotin activating enzyme and as a transcriptional regulator. It catalyses the formation of biotinyl-5'-adenylate(bio-5'-AMP) from biotin and ATP and transfers biotin to a specific lysine residue on the biotin carboxyl carrier protein, a subunit of acetyl-CoA carboxylase. Bio-5'-AMP is also the corepressor of BirA.
